CSMD2
Organism: Homo sapiens
Identifier: Q7Z408
Protein name: CUB and sushi domain-containing protein 2

Regulation collected from pathway and interaction resources:
1. E2F4 (Transcription factor E2F4) regulates transcription of CSMD2 [HOCOMOCO, PAZAR, DoRothEA confidence C; PMID 21247883]
2. TRIM28 (Transcription intermediary factor 1-beta) regulates transcription of CSMD2 [PAZAR; PMID 17542650]
3. Binding partners, no direction known: NCK1 [DOMINO, SPIKE; PMID 17474147]; PLCG1 [DOMINO, InnateDB, SPIKE; PMID 17474147]

Intercellular roles and location: cell surface, plasma membrane, plasma membrane transmembrane, transmembrane